MNXR119777: sn-1-specific diacylglycerol lipase

Reaction: 2-Acylglycerol + a fatty acid = a 1,2-diacyl-sn-glycerol + H2O
Not balanced or not checked.
EC numbers: 3.1.1.116 (sn-1-specific diacylglycerol lipase); 3.1.1.34 (lipoprotein lipase); 3.1.1.79 (hormone-sensitive lipase)

The same reaction in each source database:
- MetaCyc RXN-1602: a 1,2-diacyl-sn-glycerol + H2O => a 2-acylglycerol + a fatty acid + H+
